Reactions recorded in ECMDB (Escherichia coli K-12 MG1655)

3-(2,3-Dihydroxyphenyl)propionic acid + Oxygen + Trans-2,3-Dihydroxycinnamate <=> 2-Hydroxy-6-ketononadienedicarboxylate + 2-Hydroxy-6-ketononatrienedioate (R04376)
2-Hydroxy-6-ketononadienedicarboxylate + Water + 2-Hydroxy-6-ketononatrienedioate <=> Succinic acid + Fumaric acid (R02603)
Orthophosphoric monoester + Water <=> Alcohol + Phosphate (R00626)
Adenosine triphosphate + D-Fructose <=> ADP + Fructose 6-phosphate (R00760)
5'-Ribonucleotide + Water <=> Ribonucleoside + Phosphate (R07297)
(S)-Ureidoglycolic acid <=> Glyoxylic acid + Urea (R00776)
Adenosine triphosphate + 2-Pyrocatechuic acid <=> Pyrophosphate + (2,3-Dihydroxybenzoyl)adenylic acid (R01504)
2 Thiol-containing reductant + ROOH <=> Oxidized thiol-containing reductant + Water + ROH (R07180)
2(alpha-D-Mannosyl-6-phosphate)-D-glycerate + Water <=> Mannose 6-phosphate + Glyceric acid (R09645)
Menaquinone + Water + Dimethyl sulfide <=> Menaquinol 6 (R09501)
Phosphoserine + alpha-Ketoglutarate + O-Phospho-4-hydroxy-L-threonine <=> Phosphohydroxypyruvic acid + L-Glutamate + 2-Oxo-3-hydroxy-4-phosphobutanoic acid (R04173)
Adenosine triphosphate + dCMP + Uridine 5'-monophosphate <=> ADP + dCDP + Uridine 5'-diphosphate (R00512, R01665)
4,5-Dihydroorotic acid + Quinone <=> Orotic acid + Hydroquinone (R01868)
Water + Inosine triphosphate => Hydrogen ion + IDP + Phosphate (PMID 21988831)
Hydrogen (gas) + Acceptor <=> Reduced acceptor (R07182)
Glucose 1-phosphate + Water <=> D-Glucose + Phosphate (R00304)
Acetyl-CoA + Ribosomal-protein L-alanine <=> Coenzyme A + Ribosomal-protein N-acetyl-L-alanine (R04316)
NADH + Hydrogen ion + Acceptor <=> NAD + Reduced acceptor (R00281)
D-Amino acid + Water + Acceptor <=> 2-Oxo acid + Ammonia + Reduced acceptor (R07166)
Sucrose + Phosphate <=> D-Fructose + Glucose 1-phosphate (R00803, R06034)
(3S)-3-Hydroxyacyl-CoA <=> trans-2,3-Dehydroacyl-CoA + trans-3-Enoyl-CoA + Water (R02685, R07314)
Acetyl-CoA + N-Hydroxyarylamine <=> Coenzyme A + N-Acetoxyarylamine (R08386)
Formic acid + Quinone <=> Carbon dioxide + Hydroquinone (R09494)
3-Dehydro-L-gulonate 6-phosphate + Hydrogen ion <=> Carbon dioxide + L-Xylulose 5-phosphate (R07125; PMID 22102590, 21988831)
S-Adenosylmethionine + trans-Aconitic acid <=> S-Adenosylhomocysteine + E-3-Carboxy-2-pentenedioate 6-methyl ester (R05763)
L-Allothreonine + NADP + L-2-Amino-3-oxobutanoic acid <=> Aminoacetone + Carbon dioxide + NADPH + Hydrogen ion (R10852)
Acetyl-CoA + Alkane-alpha,omega-diamine <=> Coenzyme A + N-Acetyldiamine (R03910)
Selenite + Water + Acceptor <=> Selenate + Reduced acceptor (R07229)
L-Cystathionine + Water + 2-Aminoacrylic acid + 2-Iminopropanoate <=> L-Homocysteine + Pyruvic acid + Ammonia (R01286)
RX + Glutathione <=> Halide + R-S-Glutathione (R03522, R08511, R08512)
S-Adenosylmethionine + Phospholipid olefinic fatty acid <=> S-Adenosylhomocysteine + Phospholipid cyclopropane fatty acid (R03411)
Quinate + NAD + NADP + Shikimic acid <=> 3-Dehydroquinate + NADH + NADPH + Hydrogen ion + 3-Dehydro-shikimate (R01872, R06846)
Adenosine triphosphate + Fructose 6-phosphate <=> ADP + Fructose 1,6-bisphosphate (R00756)
L-Ribulose 5-phosphate <=> Xylulose 5-phosphate (R05850; PMID 22102590, 21988831)
Cytidine triphosphate + Water + dCTP <=> Cytidine monophosphate + Pyrophosphate + dCMP (R00515)
L-Serine + 2-Aminoacrylic acid + 2-Iminopropanoate + Water <=> Pyruvic acid + Ammonia (R00220)
D-Lactic acid <=> Pyruvaldehyde + Water (R09796)
L-Histidinol + 2 NAD + Water <=> L-Histidine + 2 NADH + 3 Hydrogen ion (R01158)
Cytidine + Water + Deoxycytidine <=> Uridine + Ammonia + Deoxyuridine (R01878)
Dihydrouracil + NAD + Dihydrothymine <=> Uracil + NADH + Hydrogen ion + Thymine (R00977)
Acyl-CoA + Acetic acid <=> Fatty acid anion + Acetyl-CoA (R00393)
Glycerol 3-phosphate + Quinone <=> Dihydroxyacetone phosphate + Hydroquinone (R00849)
undecaprenyl phosphate-4-amino-4-deoxy-L-arabinose + KDO2-Lipid A + 2,3,2'3'-Tetrakis(beta-hydroxymyristoyl)-D-glucosaminyl-1,6-beta-D-glucosamine 1,4'-bisphosphate <=> alpha-Kdo-(2->4)-alpha-Kdo-(2->6)-[4-P-L-Ara4N]-lipid A + Di-trans,poly-cis-undecaprenyl phosphate + Lipid IIA (R09781)
Deoxynucleoside 5'-phosphate + Water <=> Deoxynucleoside + Phosphate (R10776)
S-Adenosylmethionine + tRNA containing 5-aminomethyl-2-thiouridine <=> S-Adenosylhomocysteine + tRNA containing 5-methylaminomethyl-2-thiouridylate (R00601)
D-Serine + 2-Aminoacrylic acid + 2-Iminopropanoate + Water <=> Pyruvic acid + Ammonia (R00221)
Hexadecenoyl-[acyl-carrier protein] + KDO(2)-lipid IV(A) <=> (9Z)-Hexadec-9-enoyl-KDO2-lipid IV(A) + Acyl-carrier protein (R10906)
Phosphoenolpyruvic acid + Protein histidine <=> Pyruvic acid + Protein N(pi)-phospho-L-histidine (R02628)
Arsenate ion + Glutaredoxin <=> Arsenite + Glutaredoxin disulfide + Water (R05747)
Adenosine triphosphate + Polyphosphate <=> ADP (R02184)
Polyphosphate + Water <=> Phosphate (R03042)
myo-Inositol phosphate + Water <=> Inositol + Phosphate (R07343)
NADH + Hydrogen ion + Oxygen + Hydrocinnamic acid <=> cis-3-(Carboxy-ethyl)-3,5-cyclo-hexadiene-1,2-diol + NAD + Trans-2,3-Dihydroxycinnamate (R06782)
Carbamoylphosphate + Ornithine + L-Ornithine <=> Citrulline + Hydrogen ion + Phosphate (R01398; PMID 21988831)
cis-3-(Carboxy-ethyl)-3,5-cyclo-hexadiene-1,2-diol + NAD + cis-3-(3-Carboxyethenyl)-3,5-cyclohexadiene-1,2-diol <=> 3-(2,3-Dihydroxyphenyl)propionic acid + NADH + Hydrogen ion + Trans-2,3-Dihydroxycinnamate (R06784)
Nitric oxide + 2 Oxygen + NADH + NADPH <=> 2 Nitrate + NAD + NADP + Hydrogen ion (R05724, R05725)
Sorbitol 6-phosphate + NAD <=> Fructose 6-phosphate + NADH + Hydrogen ion (R07133)
7-Aminomethyl-7-carbaguanine + NADP <=> 7-Cyano-7-carbaguanine + NADPH + 2 Hydrogen ion (R07605)
alpha-L-Fucopyranose <=> beta-L-Fucopyranose (R10764)
2,3-Diaminopropanoate + Water <=> Pyruvic acid + 2 Ammonia (R00195)